Curated chemical-gene interactions, Comparative Toxicogenomics Database
Organism: Homo sapiens

The compound results in decreased activity of protein:
- FNTA (PMID 9923541)

Compound: Sch 59228 (MeSH C111350)
